Ortholog: mannitol 2-dehydrogenase
KEGG ortholog K00045
Symbol: mtlK, MAN
EC: 1.1.1.67

[Reactions catalysed]
  Mannitol + NAD+ <=> D-Fructose + NADH + H+ (R00868)

[Pathways]
  Fructose and mannose metabolism (map00051)
  Metabolic pathways (map01100)

[Functional classification]
  Enzymes > 1. Oxidoreductases > 1.1  Acting on the CH-OH group of donors > 1.1.1  With NAD+ or NADP+ as acceptor > 1.1.1.67  mannitol 2-dehydrogenase

[Genes in model organisms]
  Saccharomyces cerevisiae (budding yeast): DSF1, MAN2
  Pseudomonas aeruginosa PAO1: mtlD

[Cross-references]
  COG: COG0246
  GO: 0050086

[References]
  Krahulec S et al. Polyol-specific long-chain dehydrogenases/reductases of mannitol metabolism in Aspergillus fumigatus: biochemical characterization and pH studies of mannitol 2-dehydrogenase and mannitol-1-phosphate 5-dehydrogenase. Chem Biol Interact 178:274-82 (2009) doi:10.1016/j.cbi.2008.10.001
